Enzyme: PKA
Species: Saccharomyces cerevisiae
Database: iPTMnet
Note: the organism is that of the substrates

Substrates (phosphorylation sites) (10):
- ADR1 (DNA-binding transcription factor ADR1): S230 (UniProt); PMID 1549108
- ATG1 (serine/threonine protein kinase ATG1): S508 (UniProt); S515 (UniProt); PMID 17699586
- ATG13 (serine/threonine protein kinase regulatory subunit ATG13): S344 (UniProt); S437 (UniProt); S581 (UniProt); PMID 19805182
- CKI1 (bifunctional choline kinase/ethanolamine kinase CKI1): S30 (UniProt); S85 (UniProt); PMID 12105205
- DPM1 (dolichyl-phosphate beta-D-mannosyltransferase): S141 (UniProt); PMID 15548536
- NTH1 (alpha,alpha-trehalase NTH1): S20 (UniProt); S21 (UniProt); S60 (UniProt); S83 (UniProt); PMID 19779198, 15665377, 17287358
- SSN2 (Ssn2p): S608 (UniProt); PMID 15225552
- TLG1 (Tlg1p): T31 (UniProt); PMID 12006655
- TPO1 (polyamine transporter TPO1): S342 (UniProt); PMID 15637075
- URA2 (bifunctional carbamoylphosphate synthetase/aspartate transcarbamylase): S1857 (UniProt); PMID 17287358
